PA5324 regulon
Pseudomonas aeruginosa PAO1, Abasy Atlas

Regulator gene: transcriptional regulator

Targets (90):
- PA4139, hypothetical protein: strong evidence
- PA5088, hypothetical protein: strong evidence
- PA5087, hypothetical protein: strong evidence
- PA3327, non-ribosomal peptide synthetase: strong evidence
- PA3520, hypothetical protein: strong evidence
- PA5324, transcriptional regulator: strong evidence
- PA2569, hypothetical protein: strong evidence
- wzz (PA3160), O-antigen chain length regulator: strong evidence
- wbpM (PA3141), nucleotide sugar epimerase/dehydratase WbpM: strong evidence
- phzB1 (PA4211), phenazine biosynthesis protein: strong evidence
- clpS (PA2621), hypothetical protein: strong evidence
- wbpE (PA3155), UDP-2-acetamido-2-dideoxy-d-ribo-hex-3-uluronic acid transaminase WbpE: strong evidence
- PA3047, D-alanyl-D-alanine carboxypeptidase: strong evidence
- PA3044, two-component sensor: strong evidence
- PA3045, two-component response regulator: strong evidence
- oprI (PA2853), outer membrane lipoprotein OprI: strong evidence
- PA0643, hypothetical protein: strong evidence
- atpI (PA5561), F0F1 ATP synthase subunit I: strong evidence
- PA5546, hypothetical protein: strong evidence
- PA3519, hypothetical protein: strong evidence
- PA3291, hypothetical protein: strong evidence
- oprP (PA3279), phosphate-specific outer membrane porin OprP: strong evidence
- PA2793, hypothetical protein: strong evidence
- PA0845, neutral ceramidase: strong evidence
- adcA (PA4843), two-component response regulator: strong evidence
- PA3190, sugar ABC transporter substrate-binding protein: strong evidence
- phzC1 (PA4212), phenazine biosynthesis protein PhzC: strong evidence
- PA0499, pili assembly chaperone: strong evidence
- PA2223, hypothetical protein: strong evidence
- imm2 (PA1151), pyocin S2 immunity protein: strong evidence
- PA2229, hypothetical protein: strong evidence
- PA0718, hypothetical protein: strong evidence
- aroQ (PA5184), chorismate mutase: strong evidence
- pys2 (PA1150), pyocin S2: strong evidence
- rplC (PA4263), 50S ribosomal protein L3: strong evidence
- PA2698, hydrolase: strong evidence
- PA2461, hypothetical protein: strong evidence
- mrcA (PA5045), penicillin-binding protein 1A: strong evidence
- tyrS2 (PA0668), tyrosyl-tRNA synthetase: strong evidence
- PA1383, hypothetical protein: strong evidence
- PA5446, hypothetical protein: strong evidence
- wbpJ (PA3147), glycosyl transferase WbpJ: strong evidence
- rpoC (PA4269), DNA-directed RNA polymerase subunit beta': strong evidence
- phzA1 (PA4210), phenazine biosynthesis protein: strong evidence
- PA4080, response regulator: strong evidence
- PA4087, hypothetical protein: strong evidence
- algD (PA3540), GDP-mannose 6-dehydrogenase AlgD: strong evidence
- qscR (PA1898), quorum-sensing control repressor: strong evidence
- wbpA (PA3159), UDP-N-acetyl-d-glucosamine 6-dehydrogenase: strong evidence
- PA1656, hypothetical protein: strong evidence
- rpsG (PA4267), 30S ribosomal protein S7: strong evidence
- PA3835, hypothetical protein: strong evidence
- nuoA2 (PA2637), NADH dehydrogenase subunit A: strong evidence
- PA0691, hypothetical protein: strong evidence
- PA2373, hypothetical protein: strong evidence
- hisF2 (PA3151), imidazole glycerol phosphate synthase subunit HisF: strong evidence
- phzF2 (PA4215), phenazine biosynthesis protein: strong evidence
- PA0959, hypothetical protein: strong evidence
- PA3489, electron transport complex subunit A: strong evidence
- cupB3 (PA4084), usher CupB3: strong evidence
- bfrB (PA3531), bacterioferritin: strong evidence
- arnB (PA3552), UDP-4-amino-4-deoxy-L-arabinose--oxoglutarate aminotransferase: strong evidence
- amrZ (PA3385), alginate and motility regulator Z: strong evidence
- PA2459, hypothetical protein: strong evidence
- phzG1 (PA4216), pyridoxamine 5'-phosphate oxidase: strong evidence
- flp (PA4306), type IVb pilin Flp: strong evidence
- PA1372, hypothetical protein: strong evidence
- PA1370, hypothetical protein: strong evidence
- PA1371, hypothetical protein: strong evidence
- dnaA (PA0001), chromosome replication initiator DnaA: strong evidence
- cupC3 (PA0994), usher CupC3: strong evidence
- PA0042, hypothetical protein: strong evidence
- phzE1 (PA4214), phenazine biosynthesis protein PhzE: strong evidence
- PA4202, hypothetical protein: strong evidence
- phzD1 (PA4213), phenazine biosynthesis protein PhzD: strong evidence
- aprA (PA1249), alkaline metalloproteinase: strong evidence
- hisH2 (PA3152), imidazole glycerol phosphate synthase subunit HisH: strong evidence
- acpP1 (PA2966), acyl carrier protein: strong evidence
- phzH (PA0051), phenazine-modifying protein: strong evidence
- PA0874, hypothetical protein: strong evidence
- PA0041a, transposase: strong evidence
- gyrA (PA3168), DNA gyrase subunit A: strong evidence
- PA3866, pyocin protein: strong evidence
- PA3309, hypothetical protein: strong evidence
- PA4523, hypothetical protein: strong evidence
- fimV (PA3115), Motility protein FimV: strong evidence
- PA0984, colicin immunity protein: strong evidence
- dusA (PA2795), tRNA-dihydrouridine synthase A: strong evidence
- PA0981, hypothetical protein: strong evidence
- PA3290, hypothetical protein: strong evidence
